Increased, valve movement leads to Induced parturition
Key event relationship 1334, AOP-Wiki
Upstream event: Increased, valve movement
Downstream event: Induced parturition

Part of:
- 5-hydroxytryptamine transporter inhibition leading to decreased reproductive success and population decline (AOP 203)
- 5-hydroxytryptamine transporter inhibition leading to increased reproductive success and population increase (AOP 204)